Left side:
- 1-aminocyclopropane-1-carboxylate [1-aminocyclopropanecarboxylic acid zwitterion]: CHEBI:58360; formula C4H7NO2, charge 0; SMILES [NH3+]C1(C(=O)[O-])CC1
Right side:
- 2-aminobut-2-enoate [2-aminobut-2-enoic acid zwitterion]: CHEBI:48306; formula C4H7NO2, charge 0; SMILES CC=C([NH3+])C(=O)[O-]
Reaction SMILES (left to right): [NH3+]C1(C(=O)[O-])CC1>>[H]C(C)=C([NH3+])C(=O)[O-]
Status: approved, chemically balanced.

Literature: PMID:15588698, PMID:15720402, PMID:10938279, PMID:21244019, PMID:1885510

These participants make up RHEA:39971: 1-aminocyclopropane-1-carboxylate = 2-aminobut-2-enoate
Cross-references: MetaCyc RXN-15149
Comment: RHEA:39971 part of RHEA:16933
